Compound: Tiapamil
KEGG compound C13765

## Properties
- Formula: C26H37NO8S2
- Exact mass: 555.1961
- Mol weight: 555.71

## Cross-references
- CAS: 57010-31-8
- PubChem: 854013
- ChEBI: 35016
- J-GLOBAL: J11.731E
